Curated chemical-gene interactions, Comparative Toxicogenomics Database
Organism: Danio rerio

The compound affects the expression of mRNA:
- cat, gstz1, sod2 (PMID 36345843)

The compound results in increased expression of mRNA:
- gpx1a (PMID 36345843)

The compound results in decreased expression of mRNA:
- sod1 (PMID 36345843)

Interactions in context:
- the compound affects the reaction [Malathion affects the expression of ABCB4 mRNA] (PMID 36345843)
- the compound inhibits the reaction [Malathion results in decreased activity of ACHE protein] (PMID 36345843)
- the compound affects the reaction [Malathion affects the activity of CAT protein] (PMID 36345843)
- the compound affects the reaction [Malathion results in decreased expression of CAT mRNA] (PMID 36345843)
- the compound affects the reaction [Malathion results in increased expression of CYP3C1 mRNA] (PMID 36345843)
- the compound affects the reaction [Malathion affects the expression of GPX1A mRNA] (PMID 36345843)
- the compound affects the reaction [Malathion affects the expression of GSTZ1 mRNA] (PMID 36345843)
- the compound inhibits the reaction [Malathion results in increased expression of NFE2L2A mRNA] (PMID 36345843)
- the compound affects the reaction [Malathion affects the expression of SOD1 mRNA] (PMID 36345843)
- the compound affects the reaction [Malathion results in decreased expression of SOD2 mRNA] (PMID 36345843)

Effects on cell and tissue processes:
- the compound inhibits the reaction [[Malathion results in increased detection of oxidative stress] which results in increased abundance of Reactive Oxygen Species], in Liver (PMID 36345843)
- the compound inhibits the reaction [[Malathion results in increased detection of oxidative stress] which results in increased abundance of Thiobarbituric Acid Reactive Substances], in Brain (PMID 36345843)
- the compound inhibits the reaction [[Malathion results in increased detection of oxidative stress] which results in increased abundance of Thiobarbituric Acid Reactive Substances], in Liver (PMID 36345843)
- the compound inhibits the reaction [Malathion results in increased DNA catabolic process, endonucleolytic], in Liver (PMID 36345843)
- the compound affects the reaction [Malathion results in increased glutathione transferase activity], in Brain (PMID 36345843)
- the compound inhibits the reaction [Malathion results in decreased glutathione transferase activity], in Liver (PMID 36345843)
- the compound inhibits the reaction [[Malathion results in increased lipid oxidation] which results in increased abundance of Thiobarbituric Acid Reactive Substances], in Liver (PMID 36345843)
- the compound affects the reaction [Malathion affects superoxide dismutase activity], in Liver (PMID 36345843)
- [the compound co-treated with Malathion] affects superoxide dismutase activity, in Brain (PMID 36345843)
- the compound inhibits the reaction [Malathion results in decreased swimming behavior] (PMID 36345843)

Compound: Vitamin B 12 (MeSH D014805)
